Pathway figure: Two-end black (TEB) coat color phenotype, schematic diagram of EDNRB transcripts and their encoded protein, three-dimensional structure prediction of the EDNRB protein, and an EDNRB melanin pathway diagram
Paper: The Impact of Mutant EDNRB on the Two-End Black Coat Color Phenotype in Chinese Local Pigs. Min Huang, et al. Animals (Basel). 2025 Feb;15(4). PMC11851453, F1
Possible Homo sapiens genes, matched automatically to the figure's text: EDNRB, EDN1, MITF

Caption: Two-end black (TEB) coat color phenotype, schematic diagram of EDNRB transcripts and their encoded protein, three-dimensional structure prediction of the EDNRB protein, and an EDNRB melanin pathway diagram. (A) A diagram of the TEB pig phenotype. (B) The red inverted triangle indicates that the 11 bp indel caused premature stop codon of the EDNRB in TEB pigs. (C) A three-dimensional structural prediction diagram of the wild (left) and mutant (right) EDNRB proteins. (D) The EDNRB-associated melanin signaling pathway. PLCγ: phospholipase Cγ; PIP2: phosphatidylinositol 4,5-biphosphate; IP3: inositol triphosphate; DAG: diacylglycerol; PKC: protein kinase C; P: phosphorylation; Raf: rapidly accelerated fibrosarcoma; ERK: extracellular regulated protein kinases; MAPK: mitogen-activated protein kinase; MITF: microphthalmia-associated transcription factor
